Pathway: glycogen biosynthesis
Organism: Prochlorococcus marinus (strain MIT 9215)

Class: Glycan biosynthesis

Member: Glycogen synthase, gene glgA (P9215_06911), UniProt A8G3X5, EC 2.4.1.21
  [(1->4)-alpha-D-glucosyl](n) + ADP-alpha-D-glucose = [(1->4)-alpha-D-glucosyl](n+1) + ADP + H(+) [RHEA:18189]
  Evidence for the pathway: by sequence model
Member: 1,4-alpha-glucan branching enzyme GlgB, gene glgB (P9215_06661), UniProt A8G3V0, EC 2.4.1.18
  Transfers a segment of a (1->4)-alpha-D-glucan chain to a primary hydroxy group in a similar glucan chain.
  Function: Catalyzes the formation of the alpha-1,6-glucosidic linkages in glycogen by scission of a 1,4-alpha-linked oligosaccharide from growing alpha-1,4-glucan chains and the subsequent attachment of the oligosaccharide to the alpha-1,6 position.
  Evidence for the pathway: by sequence model
